Pathway figure: Network associated with the proteins in
Paper: Novel Use of Proteomic Profiles in a Convex-Hull Ensemble Classifier to Predict Gynecological Cancer Patients’ Susceptibility to Gastrointestinal Mucositis as Side Effect of Radiation Therapy. Ralph L Kodell, et al. J Proteomics Bioinform. 2015 Jul;8(7):149-154. PMC4587761, Figure 3
Text mining of the figure suggests these Homo sapiens genes: GPLD1, MSR1, APOB, GHRL, LRP2, APOH, VLDLR, PLG, TNFAIP6, SPINT2, TFPI, C4B, C4A, CD14, CPN2

Caption: Network associated with the proteins in . The top associated network functions with these proteins are ‘hematological system development and function, cell-to-cell signaling and interaction, and organismal injury and abnormalities’ based on Ingenuity Pathway Analysis. Filled-in shapes represent proteins from ; unfilled shapes represent relevant nodes/proteins added by Ingenuity. Solid lines connecting proteins indicate direct interactions.
